gibberellin biosynthesis II (early C-3 hydroxylation) (MetaCyc pathway)

6 reactions in ModelSEED biochemistry, ordered through shared intermediates.

1. O2 + 2-Oxoglutarate + Gibberellin A15 open lactone => CO2 + Succinate + Gibberellin A37 open lactone
  RXN-6522.c, rxn24166; EC 1.14.11.-
2. O2 + 2-Oxoglutarate + Gibberellin A37 open lactone => H2O + CO2 + Succinate + Gibberellin A36
  RXN-7590.c, rxn24320; EC 1.14.11.-
3. O2 + 2-Oxoglutarate + Gibberellin A36 => 2 CO2 + Succinate + H+ + Gibberellin A4
  RXN-7591.c, rxn24321; EC 1.14.11.-
4. O2 + 2-Oxoglutarate + Gibberellin A12 => CO2 + Succinate + Gibberellin A14
  RXN-6544.c, rxn24171; EC 1.14.11.-
5. O2 + 2-Oxoglutarate + Gibberellin A14 => CO2 + Succinate + Gibberellin A37 open lactone
  RXN-7589.c, rxn24319; EC 1.14.11.-
6. NADP + O2 + 2-Oxoglutarate + Gibberellin A36 => NADPH + 2 CO2 + Succinate + Gibberellin A4
  unnamed reaction, rxn43642

Classes: Gibberellin and Gibberellin Precursor Biosynthesis; Diterpenoid Biosynthesis; Plant Hormone Biosynthesis; Hormone Biosynthesis; Terpenoid Biosynthesis; Secondary Metabolite Biosynthesis

Contained in: superpathway of gibberellin biosynthesis; Gibberellin biosynthesis